MNXR202429: reaction in the MetaNetX namespace

Reaction: a 5'-end 5'-phospho-2'-deoxyribonucleoside-DNA + (2E,4S)-4-hydroxypenten-2-al-5-phosphate = a 5'-end 2'-deoxyribose-2'-deoxyribonucleotide-DNA
Not balanced or not checked.
Compounds:
- a 5'-end 5'-phospho-2'-deoxyribonucleoside-DNA (MNXM1090612; rheaG:13180)
- (2E,4S)-4-hydroxypenten-2-al-5-phosphate (MNXM1379419; chebi:195195), C5H7O6P, charge -2, SMILES O=C/C=C/[C@H](O)COP(=O)([O-])[O-]
- a 5'-end 2'-deoxyribose-2'-deoxyribonucleotide-DNA (MNXM1563416; rheaG:18657)

The same reaction in each source database:
- Rhea 76255: a 5'-end 2'-deoxyribose-2'-deoxyribonucleotide-DNA = (2E,4S)-4-hydroxypenten-2-al-5-phosphate + a 5'-end 5'-phospho-2'-deoxyribonucleoside-DNA + H(+)
